Relations of Homo sapiens TES in Comparative Toxicogenomics Database, through Pathway Commons
Pathway Commons computed the links between genes from records about chemicals. Many just mean that two genes share a chemical or a treatment in the cited papers.

TES controls expression of CDKN1B [PMID 18454173]; JUND [PMID 18454173].
TES has its expression controlled by JUND [PMID 18454173]; NOG [PMID 27188386]; TGFB1 [PMID 30165855].
TES has its state changed by ABCC1 [PMID 12018890, 23052202, 26598702]; AQP9 [PMID 15336539, 16968895, 19100828, 23563754, 25953102, 26598702]; CSF3 [PMID 22940758, 26598702]; OGA; SLC2A1 [PMID 17064664, 26598702].
TES is affected by (+)-catechin [PMID 24763279]; 17beta-estradiol [PMID 19619570, 20106945, 21185374, 30165855]; 17beta-hydroxy-5alpha-androstan-3-one [PMID 29581250]; 2,2',4,4'-Tetrabromodiphenyl ether [PMID 31675489]; 2,3,7,8-tetrachlorodibenzodioxine [PMID 19619570, 21215274, 34747641]; 2,4,6-tribromophenol [PMID 31675489]; 2,4-dibromophenyl 2,4,6-tribromophenyl ether [PMID 31675489]; 3,3',5,5'-tetrabromobisphenol A [PMID 31675489]; 4,4'-sulfonyldiphenol [PMID 34186270]; Arsenic Trioxide [PMID 26598702]; Bisphenol B [PMID 34186270]; CGP 52608 [PMID 28238834]; Cuprizon [PMID 34122009]; Delta(9)-tetrahydrocannabinol [PMID 18454173]; FREE Fe [PMID 20368581]; Iron [PMID 20368581]; Lactic Acid [PMID 30851411]; N(alpha)-methyl-L-tryptophan [PMID 31054353]; Resveratrol [PMID 23557933]; Silver [PMID 26014281]; Zinc deficiency [PMID 18593933]; acrolein [PMID 32699268]; acrylamide [PMID 32763439]; aflatoxin B1 [PMID 20106945, 27153756]; all-trans-retinoic acid [PMID 21934132].
TES is affected by alpha-pinene [PMID 32699268]; arsenite(3-) [PMID 23974009]; benzo[a]pyrene [PMID 22228805, 32234424, 32717239]; benzo[a]pyrene diol epoxide I [PMID 20018196]; benzo[e]pyrene [PMID 30157460]; bis(2-ethylhexyl) phthalate [PMID 31163220]; bisphenol A [PMID 31601247, 31675489, 34186270]; bisphenol F [PMID 34186270]; carbamazepine [PMID 25979313]; cisplatin [PMID 27392435, 27594783]; clozapine [PMID 34122009]; cobalt dichloride [PMID 19376846]; copper(II) sulfate [PMID 19549813]; coumestrol [PMID 19167446]; cyclosporin A [PMID 20106945, 21632981, 25562108, 27989131]; decabromodiphenyl ether [PMID 31675489]; disodium selenite [PMID 24383545]; dorsomorphin [PMID 27188386]; doxorubicin [PMID 29803840]; entinostat [PMID 26272509, 27188386]; enzyme inhibitor [PMID 23301498]; folic acid [PMID 24657277]; hydroquinone O-beta-D-glucopyranoside [PMID 17103032]; ivermectin [PMID 32959892]; mercury dibromide [PMID 26272509, 27188386].
TES is affected by methapyrilene [PMID 30157460]; methotrexate [PMID 24657277]; methyl methanesulfonate [PMID 23649840]; methylmercury chloride [PMID 23458150, 26272509, 27188386, 28001369]; naphthoquinone [PMID 23811387]; nickel dichloride [PMID 17312168]; nickel sulfate [PMID 22714537]; ozone [PMID 32699268]; p-chloromercuribenzoic acid [PMID 26272509, 27188386]; panobinostat [PMID 26272509, 27188386]; paracetamol [PMID 21420995, 29067470]; perfluorononanoic acid [PMID 32588087]; phenylmercury acetate [PMID 26272509, 27188386]; potassium chromate [PMID 22714537]; sodium arsenite [PMID 34032870]; sunitinib [PMID 31533062]; tebufenpyrad [PMID 33512557]; trichostatin A [PMID 24935251, 26272509, 27188386]; valproic acid [PMID 17292431, 17963808, 23179753, 24383497, 24935251, 25979313 and 4 more]; volatile organic compound [PMID 32699268]; vorinostat [PMID 26272509, 27188386].
TES is in a complex with RORA.